TML25 (SGD:S000004108)
GO-CAM causal activity model. Organism: Saccharomyces cerevisiae S288C.

Annotated activities:
- TML25 acts in protein deacylation [mutant phenotype: PMID 12080046]
- TML25 has palmitoyl-(protein) hydrolase activity [mutant phenotype: PMID 12080046]
Other statements:
- TML25 (located in cytoplasm) [high throughput direct assay: PMID 14562095]
- TML25 (located in nucleus) [high throughput direct assay: PMID 14562095]
- palmitoyl-(protein) hydrolase activity